Automatic matches of the figure's words to Homo sapiens gene names (unchecked): RPTOR, SLC6A1, CRTC1, MLST8

Caption: TORC1-dependent regulation of Gap1. The schematic diagram is based on literature evidence for the known interactions. Each node in the signaling pathway is annotated with the rank of its information flow score from TORC1 and colored with its functional classification. Yellow nodes represent kinase associated proteins, red nodes are transcription factors, and blue node (Sit4) is a phosphatase. The rest of nodes have a default color of grey. Ranking of nodes based on their information flow scores coincides with our prior knowledge on the structure of this pathway. Top/bottom ranked nodes are discriminated using the computed cutoff value (l) based on differentially expressed genes. The “?” indicates an unknown underlying mechanism, yet to be discovered, that connects TORC1 to the rest of transcription factors.
Paper: Inferring the effective TOR-dependent network: a computational study in yeast. Shahin Mohammadi, et al. BMC Syst Biol. 2013;7:84-84. PMC4016608, F6
Pathway figure: TORC1-dependent regulation of Gap1
